Caption: An overview of the metabolic pathways of C. pyrenoidosa and the interactions between the identified up- or down-regulated proteins. Antioxidant proteins are displayed in the mitochondria. The chloroplast proteins are displayed in chlorophyll and lutein biosynthesis. Transcription and protein fate-related proteins are displayed in the signaling from cytoplasm to nucleus. Metabolism and energy-related proteins are displayed in glycolysis and gluconeogenesis pathways. ALA, 5-aminolevulinic acid; DXP, 1-deoxy-d-xylulose 5-phosphate; 1,3-DPG, 1,3-diphosphoglycerate; EMP, glycolytic pathway; GPI, Glucose-6-phosphate; G3P, glyceraldehyde-3-phosphate; HMBPP, 1-hydroxy-2-methyl-2-(E)-butenyl 4-diphosphate; ME-cPP, 2-C-methyl-d-erythritol-2,4-cyclodiphosphate; mRET, mitochondrial respiratory electron transport chain; MEP Pathway, methylerythritol phosphate pathway; OAA, oxaloacetic acid; PEP, phosphoenolpyruvate; PIF, phytochrome-interacting factor; Pfr, active form; Spot U3, peroxiredoxin TSA1; Spot U4, Magnesium chelatase subunit of protochlorophyllide reductase (ChlI); Spot U5, 2-Cys peroxiredoxin; Spot D14, coproporphyrinogen III oxidase; Spot D17, d-3-phosphoglycerate dehydrogenase; Spot U21, 4-hydroxy-3-methylbut-2-en-1yl diphosphate synthase (ispG); Spot D25, Phytochrome A; Spot D30, TCP-1 eta subunit (CCT7); Spot U36, Superoxide dismutase; Spot D37, phosphoenolpyruvate carboxykinase (PEPCK). The solid line box indicates that the metabolic pathway has been verified, and the dashed box indicates that it needs to be verified. The “→” indicates that the reaction is completed in one step, and the “→∙∙∙→” indicates that the multi-step reactions are required.
Paper: Role of Mitochondria in Regulating Lutein and Chlorophyll Biosynthesis in Chlorella pyrenoidosa under Heterotrophic Conditions. Zhi-hui Liu, et al. Mar Drugs. 2018 Oct;16(10):354. PMC6213193, F5
Pathway figure: An overview of the metabolic pathways of C
